MNXR100525: H6' phosphoethanolaminyl transferase, endoplasmic reticulum

Reaction: phosphatidylethanolamine (MNXM115) + Phosphoethanolaminyl-trimannosyl-glucosaminyl-acylphosphatidylinositol (H6') (MNXM9024) = (phosphoethanolaminyl-dimannosyl),(phosphoethanolaminyl)-mannosyl-glucosaminyl-acylphosphatidylinositol (H7) (MNXM5386) + Diacylglycerol (homo sapiens) (MNXM738565)
Not balanced or not checked.

The same reaction in each source database:
- BiGG H6_ETer (H6' phosphoethanolaminyl transferase, endoplasmic reticulum): Diacylglycerol (homo sapiens) + (phosphoethanolaminyl-dimannosyl),(phosphoethanolaminyl)-mannosyl-glucosaminyl-acylphosphatidylinositol (H7) = Phosphoethanolaminyl-trimannosyl-glucosaminyl-acylphosphatidylinositol (H6') + Phosphatidylethanolamine (homo sapiens)
